Regulon: PhhR regulon
Organism: Pseudomonas syringae pv. tomato str. DC3000
Source: RegPrecise 3
Regulator type: Transcription factor
Regulation mode: activator (repressor)
Size: 3 genes in 2 operons
Method: comparative genomics reconstruction; positions are relative to the first gene's start codon
Biological process: Aromatic amino acid metabolism
Effector: Tyrosine; Phenylalanine
Regulator family: TyrR
Regulator locus tag: PSPTO1823
Regulog: PhhR - Pseudomonadaceae

Regulated operons:
Operon phhR
  Sites: TCGTAACGAAAACTTTACGA at -161 (score 5.5); GTGTAACGTATTGTTGACGG at -88 (score 4.9)
  phhR (PSPTO1823): Phenylalanine degradation transcriptional activator, TyrR family
Operon phhA-phhB
  Sites: CCGTCAACAATACGTTACAC at -206 (score 4.9); TCGTAAAGTTTTCGTTACGA at -133 (score 5.5)
  phhA (PSPTO1822): Phenylalanine-4-hydroxylase (EC 1.14.16.1)
  phhB (PSPTO1821): Pterin-4-alpha-carbinolamine dehydratase (EC 4.2.1.96)
